CDGSH iron-sulfur domain-containing protein 1 (gene CISD1, UniProt Q9NZ45, HMDBP10836, locus 10q21.1); also called MitoNEET

Organism: Homo sapiens
EC: 2.6.1.3
Location: Mitochondrion outer membrane; Single-pass type III membrane protein
General function: Involved in 2 iron, 2 sulfur cluster binding
Specific function: Plays a key role in regulating maximal capacity for electron transport and oxidative phosphorylation. May be involved in Fe-S cluster shuttling and/or in redox reactions
Domains: MitoNEET_N (PF10660), zf-CDGSH (PF09360)

Associated metabolites:
Fe2+

Gene Ontology:
Component: organelle; membrane-bounded organelle; intracellular membrane-bounded organelle
Function: binding; metal cluster binding; iron-sulfur cluster binding; 2 iron, 2 sulfur cluster binding

References:
PMID 14702039, PMID 15489334, PMID 17376863, PMID 19580816, PMID 18047834, PMID 17584744, PMID 17905743, PMID 17766440, PMID 17766439